ESCRT III complex
Organism: Saccharomyces cerevisiae S288C
Source: CYC2008 curated catalogue

Subunits:
DID4
SNF7
VPS20
VPS24

Method: Affinity Capture-Western
References: PMID 12194857